CORM-A1 on glycolysis and pentose phosphate pathway (PPP) metabolites in platelets
Antiplatelet Effect of Carbon Monoxide Is Mediated by NAD+ and ATP Depletion. Patrycja Kaczara, et al. Arterioscler Thromb Vasc Biol. 2020 Oct;40(10):2376-2390. PMC7505148, F5

Effects of CORM-A1 on glycolysis and pentose phosphate pathway (PPP) metabolites in platelets. Human washed platelets (WP) suspended in PBS containing glucose (1 g/L) and glutamine (2 mmol/L) were untreated (8 min; C), treated with CORM-A1 (300 μmol/L; 8 min; A1), treated with thrombin (0.1 U/mL; T) or treated with CORM-A1 and thrombin (2+6 min; A1/T). Data show amounts of metabolic by-products in glycolysis and PPP. Data are presented as means±SD (nmoL/109 platelets) of 4 independent experiments. DHAP indicates dihydroxyacetone phosphate; F-1,6-BP, fructose-1,6-bis-phosphate; GA3P, glyceraldehyde 3-phosphate; PEP, phosphoenolpyruvate; and TCA, tricarboxylic acid cycle. *P<0.05 vs control.

Candidate Homo sapiens genes, from OCR of the figure and alias matching: PFKFB3, F2, GAPDH, LDHA
